Organism: Proteus mirabilis (strain HI4320)

Sub-pathway: agmatine from L-arginine
Step 1 of 1: Biosynthetic arginine decarboxylase, gene speA (PMI2094), UniProt B4F1A4, EC 4.1.1.19
  L-arginine + H(+) = agmatine + CO2 [RHEA:17641]
  Cofactors: Mg(2+), pyridoxal 5'-phosphate
  Evidence for the pathway: by sequence model

Pathway: agmatine biosynthesis (amine and polyamine biosynthesis) in Proteus mirabilis (strain HI4320).
